Enzyme: D-aspartate oxidase
EC 1.4.3.1
Class: Oxidoreductases > Acting on the CH-NH2 group of donors > With oxygen as acceptor
Systematic name: D-aspartate:oxygen oxidoreductase (deaminating)
Also called: aspartic oxidase; D-aspartic oxidase

Reaction
- D-aspartate + H2O + O2 = oxaloacetate + NH3 + H2O2

Reactions in KEGG
- alpha-Amino acid + H2O + Oxygen <=> 2-Oxo acid + Ammonia + Hydrogen peroxide (R06124)
- D-Aspartate + H2O + Oxygen <=> Oxaloacetate + Ammonia + Hydrogen peroxide (R00359)

Substrates
- D-aspartate; H2O; O2

Products
- oxaloacetate; NH3; H2O2

Pathways
- Alanine, aspartate and glutamate metabolism (map00250)
- D-Amino acid metabolism (map00470)
- Metabolic pathways (map01100)

Comment
- A flavoprotein (FAD).

Orthologs
- D-aspartate oxidase (DDO, K00272): human DDO

History
- EC 1.4.3.1 created 1961

References
- Dixon M and Kenworthy P. D-aspartate oxidase of kidney. Biochim Biophys Acta 146:54-76 (1967) PMID:6060479
- STILL JL et al. Studies on the cyclophorase system; D-aspartic oxidase. J Biol Chem 179:831-7 (1949) PMID:18150016
- Still JL and Sperling E. On the prosthetic group of the D-aspartic oxidase. J Biol Chem 182:585-589 (1950)
